PROCR (protein C receptor, endothelial)
Signalling relations curated in SPIKE. Organism: Homo sapiens.

- Interacts with: PROC (IP) [PMID 16189514]; DMTN (IP) [PMID 16169070]